UMP biosynthesis via salvage pathway in Bacillus cereus (strain ATCC 10987 / NRS 248)

Class: Pyrimidine metabolism

Sub-pathway: UMP from uracil
Step 1 of 1: Uracil phosphoribosyltransferase, gene upp (BCE_5440), UniProt Q72XD8, EC 2.4.2.9
  UMP + diphosphate = 5-phospho-alpha-D-ribose 1-diphosphate + uracil [RHEA:13017]
  Cofactors: Mg(2+)
  Regulation: Allosterically activated by GTP.
  Evidence for the pathway: by sequence model

Sub-pathway: UMP from uridine
Step 1 of 1: Uridine kinase, gene udk (BCE_4462), UniProt Q730F4, EC 2.7.1.48
  uridine + ATP = UMP + ADP + H(+) [RHEA:16825]
  cytidine + ATP = CMP + ADP + H(+) [RHEA:24674]
  Location: Cytoplasm
  Evidence for the pathway: by sequence model
